Enolase (gene ENO, UniProt P42040, HMDBP13145); also called 2-phospho-D-glycerate hydro-lyase, 2-phosphoglycerate dehydratase, Allergen Cla h VI

Organism: Cladosporium herbarum
EC: 4.2.1.11
Domains: Enolase_C (PF00113), Enolase_N (PF03952)

Pathways
glycolysis

Gene Ontology
Biological process: glycolysis
Cellular component: phosphopyruvate hydratase complex
Molecular function: magnesium ion binding; phosphopyruvate hydratase activity

References
PMID 11080711, PMID 9130497, PMID 12102004